Organism: Homo sapiens

Ligands in cell-cell communication lists:
1. HAPLN1 (Hyaluronan and proteoglycan link protein 1): listed by Cellinker (via LIANA)
2. ICAM5 (Intercellular adhesion molecule 5): listed by Cellinker (via LIANA)
3. LRRTM2 (Leucine-rich repeat transmembrane neuronal protein 2): listed by Cellinker (via LIANA)
4. LTF (Lactotransferrin): listed by Cellinker (via LIANA)
5. PCDHAC1 (Protocadherin alpha-C1): listed by Cellinker (via LIANA)
6. PRTG (Protogenin): listed by Cellinker (via LIANA)

Receptor: MICA
Protein name: MHC class I polypeptide-related sequence A